CD28: pathway-derived functional interactions
Reactome functional interaction network. Organism: Homo sapiens.

- CD28 acts on [activation, same complex, shared input] GRB2, PIK3R1.
- CD28 acts on [activation] GAB2, ITK, JAK2, PIK3CA, PRKCQ, STK39, ZAP70.
- CD28 acts on [catalysis] CDC42, RAC1.
- CD28 acts on and is acted on by [activation, catalysis, same complex, same reaction, shared input] LCK.
- CD28 acts on and is acted on by [activation, same reaction] B2M, CD247, CD3D, CD3E, CD3G, CD4, CD8A, CD8B, HLA-A, HLA-DRA, HLA-DRB1, TRAV3, TRB.
- CD28 acts on and is inhibited (-) by [activation, inhibition] CDC25A.
- CD28 is acted on by [activation] IL1RAP, IL1RL1, IL33, IRAK1, IRAK4, MYD88, TRAF6.
- CD28 is acted on by [catalysis, same complex, shared input] FYN.
- CD28 is acted on by [catalysis] LYN, SRC, YES1.
- CD28 is acted on by [expression control] EGR1, SP1, SPI1.
- CD28 is functionally linked, without direction, to [same complex, shared input] AP2M1, GRAP2, PIK3CD, PIK3CG, PIK3R5, PIK3R6, VAV1.
- CD28 is functionally linked, without direction, to [same reaction] STAT4, TBX21.
- CD28 is inhibited by (-) [inhibition, same complex, shared input] CD80, CD86.
- CD28 is inhibited by (-) [inhibition, shared input] CTLA4.